Kinetic measurements of one enzymatic reaction
Aspergillus oryzae: tannase (EC 3.1.1.20), AO090103000074 (P78581). Source: Identification and cloning of a gene encoding tannase (tannin acylhydrolase) from Lactobacillus plantarum ATCC 14917(T) (PMID 18653299).
  forward direction; pH 5.5, 30 °C; concentration(Methyl gallate) 0.00025 to 0.01 M, Km(Methyl gallate) 0.00294 M
Lactobacillus plantarum: tannase (EC 3.1.1.20), tanLpl (B3Y018). Source: Identification and cloning of a gene encoding tannase (tannin acylhydrolase) from Lactobacillus plantarum ATCC 14917(T) (PMID 18653299).
  forward direction; recombinant; pH 8, 30 °C; Km(Methyl gallate) 0.00062 M, concentration(Methyl gallate) 0.00025 to 0.01 M
  reverse direction

Reaction: H2O + Methyl gallate <-> Methanol + Gallate (SABIO-RK)
MetaNetX Reaction: MNXR131012